Rimonabant
Carassius auratus, Comparative Toxicogenomics Database, MeSH D000077285

Interactions in context:
- Rimonabant binds to and results in decreased activity of CNR1 protein (PMID 17592669)
